Reaction: H(+) (MNXM1) + cobalt-precorrin-5B (MNXM736808) + acetaldehyde (MNXM75) = Co-precorrin-5A (MNXM2508) + H2O (WATER)
Mass and charge balanced.
Compounds:
- H(+) (MNXM1; mnx:PROTON), H, charge 1, SMILES [H+]
- cobalt-precorrin-5B (MNXM736808; metacycM:CPD-9047), C43H42CoN4O16, charge -8, SMILES C[C@]1(CC(=O)[O-])C(CCC(=O)[O-])=C2C[C@@]3(C)C(CC(=O)[O-])=C(CCC(=O)[O-])C4=CC5=[N+]6C(=C7N8C(=CC1=[N+]2[Co-2]86N43)[C@@H](CCC(=O)[O-])[C@]7(C)CC(=O)[O-])[C@H](CC(=O)[O-])[C@@]5(C)CCC(=O)[O-]
- acetaldehyde (MNXM75; chebi:15343), C2H4O, charge 0, SMILES CC=O
- Co-precorrin-5A (MNXM2508; chebi:60062), C45H45CoN4O16, charge -7, SMILES CC1OC(=O)C[C@@]2(C)[C@H](CCC(=O)[O-])C3=CC4=[N+]5C(=C(CCC(=O)[O-])[C@]4(C)CC(=O)[O-])C[C@@]4(C)C(CC(=O)[O-])=C(CCC(=O)[O-])C6=CC7=[N+]8C(=C(CC(=O)[O-])[C@@]7(C)CCC(=O)[O-])C12N3[Co-2]58N64
- H2O (WATER; mnx:WATER), H2O, charge 0, SMILES [H]O[H]

The same reaction in each source database:
- MetaCyc: cobalt-precorrin-5A + H2O => H+ + cobalt-precorrin-5B + acetaldehyde

Names: cobalt-precorrin 5A hydrolase
EC numbers: 3.7.1.12 (cobalt-precorrin 5A hydrolase)
Source identifiers: MetaCyc RXN-8763
MetaNetX MNXR153238
